HIF-2-alpha transcription factor network

Organism: Homo sapiens
Source: NCI-Nature Pathway Interaction Database hif2pathway

Outcomes:
- neuron apoptosis: negative regulators: HIF2A/ARNT {form 2}
- germ cell development: activators (+): OCT4 (POU5F1)
- degradation: activators (+): INT6 (EIF3E)

Steps (the source gives no order; links and order are inferred where one step's product is used by another):

1. Complex assembly
Reaction: ARNT [nucleus] + HIF2A (EPAS1) {N-acetylated L-lysine at 385, N-acetylated L-lysine at 685, N-acetylated L-lysine at 741} [cytoplasm] => HIF2A/ARNT {form 4} [nucleus]
Where:
  HIF2A/ARNT {form 4} = complex of ARNT, HIF2A (EPAS1) {N-acetylated L-lysine at 385, N-acetylated L-lysine at 685, N-acetylated L-lysine at 741}
References, PMID: 9079689, 9000051, 9113979
Next: step 2

2. Complex assembly
Reaction: HIF2A/ARNT {form 4} [nucleus] + SIRT1 => HIF2A/ARNT/SIRT1 [nucleus]
Activators (+): the process response to hypoxia
Where:
  HIF2A/ARNT/SIRT1 = complex of HIF2A (EPAS1), SIRT1, ARNT
References, PMID: 19498162
Next: step 3

3. Gene expression
Product: EPO
Location: extracellular region
Activators (+): HIF2A/ARNT/SIRT1 [nucleus]
References, PMID: 9000051, 19498162, 9113979

4. Complex assembly
Reaction: HIF2A (EPAS1) [cytoplasm] + ARNT [nucleus] => HIF2A/ARNT {form 2} [nucleus]
Where:
  HIF2A/ARNT {form 2} = complex of HIF2A (EPAS1), ARNT
References, PMID: 9079689, 9000051, 9113979
Next: step 8, step 9, step 10, step 11, step 5, step 12, step 7, step 13, step 14, step 15, step 16, step 17, step 18, step 19, step 20, step 21, step 22, neuron apoptosis

5.
Reaction: HIF2A/ARNT {form 2} => HIF2A/ARNT {form 3}
Location: nucleus
Enzyme or catalyst: REF1 (APEX1)
Where:
  HIF2A/ARNT {form 3} = complex of ARNT, HIF2A (EPAS1) {active}
References, PMID: 10671489
Next: step 6

6. Gene expression
Product: EPO
Location: extracellular region
Activators (+): HIF2A/ARNT {form 3} [nucleus]
References, PMID: 9000051, 10671489, 9113979

7. Gene expression
Product: OCT4 (POU5F1)
Activators (+): HIF2A/ARNT {form 2} [nucleus]
References, PMID: 16510872
Next: germ cell development

8. Gene expression
Product: DEC1 (BHLHE40)
Activators (+): HIF2A/ARNT {form 2} [nucleus]
References, PMID: 17097563

9. Gene expression
Product: DMT1 (SLC11A2)
Activators (+): HIF2A/ARNT {form 2} [nucleus]
References, PMID: 19352007

10. Gene expression
Product: ABCG2
Activators (+): HIF2A/ARNT {form 2} [nucleus]
References, PMID: 18356544

11. Gene expression
Product: TWIST1
Activators (+): the process response to hypoxia | HIF2A/ARNT {form 2} [nucleus]
References, PMID: 17873906

12. Gene expression
Product: PGK1
Activators (+): HIF2A/ARNT {form 2} [nucleus]
References, PMID: 19541651, 17097563

13. Gene expression
Product: ADORA2A
Activators (+): the process response to hypoxia | HIF2A/ARNT {form 2} [nucleus]
References, PMID: 19541651

14. Gene expression
Product: GLUT1 (SLC2A1)
Activators (+): the process response to hypoxia | HIF2A/ARNT {form 2} [nucleus]
References, PMID: 16611993, 17804822

15. Gene expression
Product: VEGFA
Activators (+): HIF2A/ARNT {form 2} [nucleus]
References, PMID: 9113979, 17097563

16. Gene expression
Product: VEGFR1 (FLT1)
Activators (+): ETS1 | HIF2A/ARNT {form 2} [nucleus]
References, PMID: 15192019, 18625704

17. Gene expression
Product: FXN
Activators (+): the process response to hypoxia | HIF2A/ARNT {form 2} [nucleus]
References, PMID: 17322295

18. Gene expression
Product: PAI-1 (SERPINE1)
Activators (+): HIF2A/ARNT {form 2} [nucleus]
References, PMID: 15039136

19. Gene expression
Product: VEGFR2 (KDR)
Activators (+): ETS1 | HIF2A/ARNT {form 2} [nucleus]
References, PMID: 12464608

20. Gene expression
Product: CITED2
Activators (+): the process response to hypoxia | HIF2A/ARNT {form 2} [nucleus] | ELK1
References, PMID: 16740701

21. Gene expression
Product: Ephrin A1 (EFNA1)
Activators (+): HIF2A/ARNT {form 2} [nucleus]
References, PMID: 18434321

22. Gene expression
Product: MT1-MMP (MMP14)
Activators (+): SP1 [nucleus] | HIF2A/ARNT {form 2} [nucleus]
References, PMID: 15592504

23.
Reaction: HIF2A (EPAS1) {N-acetylated L-lysine at 385, N-acetylated L-lysine at 685, N-acetylated L-lysine at 741} => HIF2A (EPAS1) {N-acetylated L-lysine at 385, hydroxylated proline at 531, N-acetylated L-lysine at 685, N-acetylated L-lysine at 741}
Location: cytoplasm
Enzyme or catalyst: PHD1-3
Activators (+): the process oxygen homeostasis
Where:
  PHD1-3 = any of PHD1 (EGLN2), PHD3 (EGLN3), PHD2 (EGLN1)
References, PMID: 19498162, 15247232
Next: step 24

24. Complex assembly
Reaction: VHL/Elongin B/Elongin C + HIF2A (EPAS1) {N-acetylated L-lysine at 385, hydroxylated proline at 531, N-acetylated L-lysine at 685, N-acetylated L-lysine at 741} [cytoplasm] => VHL/Elongin B/Elongin C/HIF2A {form 2}
Where:
  VHL/Elongin B/Elongin C = complex of TCEB2 (ELOB), VHL, TCEB1 (ELOC)
  VHL/Elongin B/Elongin C/HIF2A {form 2} = complex of TCEB2 (ELOB), VHL, HIF2A (EPAS1) {ubiquitination, N-acetylated L-lysine at 385, hydroxylated proline at 531, N-acetylated L-lysine at 685, N-acetylated L-lysine at 741}, TCEB1 (ELOC)
References, PMID: 10353251, 19498162, 10878807, 10823831, 11292862

25.
Reaction: HIF2A (EPAS1) => HIF2A (EPAS1) {hydroxylated proline at 531}
Location: cytoplasm
Enzyme or catalyst: PHD1-3
Activators (+): the process oxygen homeostasis
References, PMID: 15247232
Next: step 26

26. Complex assembly
Reaction: HIF2A (EPAS1) {hydroxylated proline at 531} [cytoplasm] + VHL/Elongin B/Elongin C => VHL/Elongin B/Elongin C/HIF2A {form 1}
Where:
  VHL/Elongin B/Elongin C/HIF2A {form 1} = complex of TCEB2 (ELOB), VHL, HIF2A (EPAS1) {ubiquitination, hydroxylated proline at 531}, TCEB1 (ELOC)
References, PMID: 10353251, 10878807, 10823831, 11292862

27.
Reaction: HIF2A (EPAS1) => HIF2A (EPAS1) {hydroxylated residue [residue=N] at 847}
Location: cytoplasm
Enzyme or catalyst: FIH (dimer)
Activators (+): the process oxygen homeostasis
Where:
  FIH (dimer) = complex of 2 FIH (HIF1AN)
References, PMID: 12080085, 11823643
Next: step 28

28. Complex assembly
Reaction: HIF2A/ARNT {form 1} [nucleus] + HIF2A (EPAS1) {hydroxylated residue [residue=N] at 847} [cytoplasm] + Cbp/p300 [nucleus] => HIF2A (EPAS1) {hydroxylated residue [residue=N] at 847} [cytoplasm] + HIF2A/ARNT/Cbp/p300 [nucleus]
Where:
  HIF2A/ARNT {form 1} = complex of ARNT, HIF2A (EPAS1) {O-phospho-L-threonine at 840}
  Cbp/p300 = any of p300 (EP300), CBP (CREBBP)
  HIF2A/ARNT/Cbp/p300 = complex of ARNT, Cbp/p300, HIF2A (EPAS1) {O-phospho-L-threonine at 840}
References, PMID: 12080085, 11823643, 11983697

Genes (34): ABCG2, ADORA2A, APEX1, ARNT, BHLHE40, CITED2, CREBBP, EFNA1, EGLN1, EGLN2, EGLN3, EIF3E, ELK1, ELOB, ELOC, EP300, EPAS1, EPO, ETS1, FLT1, FXN, HIF1AN, KDR, MMP14, PGK1, POU5F1, SERPINE1, SIRT1, SLC11A2, SLC2A1, SP1, TWIST1, VEGFA, VHL